Ligand: homoquinolinic acid
Type: synthetic organic

Targets:
- GluN1 [GRIN1] (agonist, partial agonist, non-selective; human)
- GluN2A [GRIN2A] (agonist, full agonist, non-selective; human; GluN2B ≥ GluN2A ≥ GluN2D > GluN2C; partial agonist at GluN2A and GluN2C)
- GluN2B [GRIN2B] (agonist, full agonist, non-selective; human; GluN2B ≥ GluN2A ≥ GluN2D > GluN2C; partial agonist at GluN2A and GluN2C)
- GluN2C [GRIN2C] (agonist, full agonist, non-selective; human; GluN2B ≥ GluN2A ≥ GluN2D > GluN2C; partial agonist at GluN2A and GluN2C)
- GluN2D [GRIN2D] (agonist, full agonist, non-selective; human; GluN2B ≥ GluN2A ≥ GluN2D > GluN2C; partial agonist at GluN2A and GluN2C)